Reaction: ATP:farnesyl-diphosphate phosphotransferase
KEGG reaction R02303

[Equation]
ATP + trans,trans-Farnesyl diphosphate <=> ADP + Farnesyl triphosphate

[Compounds]
* ATP (C00002, C10H16N5O13P3)
* ADP (C00008, C10H15N5O10P2)
* trans,trans-Farnesyl diphosphate (C00448, C15H28O7P2)
* Farnesyl triphosphate (C03115, C15H29O10P3)

[Substrate-product pairs]
* ATP / ADP (RC00002)
* trans,trans-Farnesyl diphosphate / Farnesyl triphosphate (RC00002)

[Enzymes]
* farnesyl-diphosphate kinase (EC 2.7.4.18)

[Cross-references]
* RHEA: 21547
